Organism: Salmonella enteritidis PT4 (strain P125109)

Sub-pathway: nicotinate D-ribonucleotide from nicotinate
Step 1 of 1: Nicotinate phosphoribosyltransferase, gene pncB (SEN0908), UniProt B5QZD8, EC 6.3.4.21
  5-phospho-alpha-D-ribose 1-diphosphate + nicotinate + ATP + H2O = nicotinate beta-D-ribonucleotide + ADP + phosphate + diphosphate [RHEA:36163]
  Evidence for the pathway: by sequence model

Sub-pathway: deamido-NAD(+) from nicotinate D-ribonucleotide
Step 1 of 1: Probable nicotinate-nucleotide adenylyltransferase, gene nadD (SEN0614), UniProt B5QVP6, EC 2.7.7.18
  nicotinate beta-D-ribonucleotide + ATP + H(+) = deamido-NAD(+) + diphosphate [RHEA:22860]
  Function: Catalyzes the reversible adenylation of nicotinate mononucleotide (NaMN) to nicotinic acid adenine dinucleotide (NaAD).
  Evidence for the pathway: by sequence model

Sub-pathway: NAD(+) from deamido-NAD(+) (ammonia route)
Step 1 of 1: NH(3)-dependent NAD(+) synthetase, gene nadE (SEN1733), UniProt B5QWI3, EC 6.3.1.5
  deamido-NAD(+) + NH4(+) + ATP = AMP + diphosphate + NAD(+) + H(+) [RHEA:21188]
  Function: Catalyzes the ATP-dependent amidation of deamido-NAD to form NAD. Uses ammonia as a nitrogen source.
  Evidence for the pathway: by sequence model

Sub-pathway: quinolinate from iminoaspartate
Step 1 of 1: Quinolinate synthase, gene nadA (SEN0701), UniProt B5QX27, EC 2.5.1.72
  iminosuccinate + dihydroxyacetone phosphate => quinolinate + phosphate + 2 H2O + H(+) [RHEA:25888]
  Cofactors: [4Fe-4S] cluster
  Location: Cytoplasm
  Function: Catalyzes the condensation of iminoaspartate with dihydroxyacetone phosphate to form quinolinate.
  Evidence for the pathway: by sequence model

Pathway: NAD(+) biosynthesis (cofactor biosynthesis) in Salmonella enteritidis PT4 (strain P125109).
